SynGO synapse annotation of Rps17
Organism: Mus musculus
Type: Gene Ontology causal activity model
Rationale: 14/5/2018 Pim rule: NAS_CPLX_1 rationale: Polyribosomes are present in dendritic spines (PMID:12165474, electron microscopy). RS17 is a generally accepted constituent of the ribosome. No functions of RS17 are known independent from the ribosomal complex. Inference to term 'ribosome (GO:0005840)' part_of 'postsynapse (GO:0098794)' is trivial. C_ref CC: PMID:12165474 (dendritic spine head) P_inf CC: SynGO ID #636 P_inf CC additional: - Collins et al.(2006), PMID:16635246, consensus, prep:psd - Bayes et al.(2012), PMID:23071613, TableS1, prep:psd - Distler et al.(2014), PMID:25211037, Table S1, prep:synapse Complex membership: RS17 protein is a fixed member of the 40S ribosomal subunit complex. - Shown in crystal structure (PMID:28138070, see Fig.1, name: es17) - GO annotations to 'structural constituent of ribosome' (ISO and IEA). Experimental description: Briefly adult mouse brains (2-16 months, 20 animals, 10 g wet weight) were homogenized ... p. 915

Annotated activities:
1. activity of Rps17 [author statement without traceable support: PMID 16452087]
   occurs in: ribosome (part of postsynapse) [PMID 16452087]

Gene products: Rps17